SynGO synapse annotation of Rpl38
GO-CAM causal activity model. Organism: Mus musculus.
Rationale: 18/5/2018 Pim rule: NAS_CPLX_1 rationale: Ribosomes are present in the axonal compartment (Fig.1, RL22 used as marker protein using the RiboTag mouse line; electron and fluorescence microscopy) and protein translation is shown to occur in this compartment (PMID:27321671). RL38 is a generally accepted constituent of the ribosome. No functions of RL38 are known independent from the ribosomal complex. Inference to term "translation (GO:0006412)" occurs_in "presynapse (GO:0098793)" is trivial. C_ref CC: SynGO ID #1681 ("presynaptic ribosome") P_inf CC: SynGO ID #634 P_inf CC additional: - Biesemann et al.(2014), PMID:24413018, TableS1, prep:synapse - Bayes et al.(2012), PMID:23071613, TableS1, prep:psd - Distler et al.(2014), PMID:25211037, Table S1, prep:synapse Complex membership: RL38 protein is a fixed member of the 60S ribosomal subunit complex. - Shown in crystal structure (PMID:28138070, see Fig.1, name: el38) - GO annotations to "structural constituent of ribosome (GO:0003735)" (ISO and IEA). Experimental description: Briefly adult mouse brains (2-16 months, 20 animals, 10 g wet weight) were homogenized ... p. 915
Gene products: Rpl38

Annotated activities:
1. activity of Rpl38 [author statement without traceable support: PMID 16452087]
   part of: translation at presynapse [PMID 16452087]